Reaction: ent-cassa-12,15-diene-2beta,3beta-diol-11-one = phytocassane A
Not balanced or not checked.
Compounds:
- ent-cassa-12,15-diene-2beta,3beta-diol-11-one (MNXM116118; metacycM:CPD-16676), C20H30O3, charge 0, SMILES C=CC1=CC(=O)[C@@H]2C(CC[C@@H]3C(C)(C)[C@H](O)[C@H](O)C[C@@]23C)[C@@H]1C
- phytocassane A (MNXM739387; seedM:cpd28873)

The same reaction in each source database:
- ModelSEED: ent-cassa-12,15-diene-2,3alpha-ol-11-keto = 2 H+ + phytocassane A

Names: RXN4KF-196.c

Source identifiers: ModelSEED rxn28855
MetaNetX MNXR178572
